microRNA: hsa-miR-595
Species: Homo sapiens
Database: DIANA-TarBase

Experimentally supported targets (27):
HNRNPC, CNIH3, DDX21, PHLDA1, ZNFX1, MAT2A, SNX9, ANKRD52, ARID3A, YME1L1, YARS1, TGFB2, TLE3, DDX3Y, SEL1L, RNF11, CTBP1, AFF3, SNRNP200, TPM4, ARL6IP1, SLC2A3, STMN1, UBALD2, CEMIP,
RPL13A, LPAR1
